Reaction: glycine (MNXM29) + L-cysteine (MNXM738068) = L-cysteinylglycine (MNXM683) + H2O (WATER)
Mass and charge balanced.
Compounds:
- glycine (MNXM29; chebi:57305), C2H5NO2, charge 0, SMILES [NH3+]CC(=O)[O-]
- L-cysteine (MNXM738068; chebi:35235), C3H7NO2S, charge 0, SMILES [NH3+][C@@H](CS)C(=O)[O-]
- L-cysteinylglycine (MNXM683; chebi:61694), C5H10N2O3S, charge 0, SMILES [NH3+][C@@H](CS)C(=O)NCC(=O)[O-]
- H2O (WATER; mnx:WATER), H2O, charge 0, SMILES [H]O[H]

The same reaction in each source database:
- BiGG: L-Cysteine + Glycine = Cys Gly C5H10N2O3S + H2O H2O
- KEGG: Cys-Gly + H2O <=> L-Cysteine + Glycine
- MetaCyc: L-cysteinylglycine + H2O => L-cysteine + glycine
- Rhea: L-cysteinylglycine + H2O = L-cysteine + glycine
- SABIO-RK: H2O + L-Cysteinylglycine = Glycine + L-Cysteine
- ModelSEED: H2O + Cys-Gly = Glycine + L-Cysteine
- VMH: Water + L-cysteinylglycine => L-cysteine + Glycine

Names: Alanyl aminopeptidase (cys-gly); Alanyl aminopeptidase (cys-gly) (e); L-cysteinylglycine dipeptidase; R00899; alanine aminopeptidase; alanyl aminopeptidase; alanyl aminopeptidase (cys-gly); RXN-6622; reac_874; Membrane alanine aminopeptidase; rxn1206_v; RXN-6622.d; leucyl aminopeptidase; membrane alanyl aminopeptidase; PepB aminopeptidase; cytosol non-specific dipeptidase
EC numbers: 3.4.11; 3.4.11.1 (leucyl aminopeptidase); 3.4.11.2 (membrane alanyl aminopeptidase); 3.4.11.23 (PepB aminopeptidase); 3.4.13; 3.4.13.-; 3.4.13.18 (cytosol non-specific dipeptidase)
Source identifiers: BiGG AMPTASECG, BiGG AMPTASECGe, KEGG R00899, MetaCyc RXN-6622, Rhea 28783, SABIO-RK 1221, ModelSEED rxn00650, ModelSEED rxn30878, ModelSEED rxn32989, ModelSEED rxn32991, VMH AMPTASECG, VMH AMPTASECGe
MetaNetX MNXR95828
